2-hydroxycyclohexan-1-one:NAD+ oxidoreductase
KEGG reaction R03278

[Equation]
2-Hydroxycyclohexan-1-one + NAD+ <=> Cyclohexane-1,2-dione + NADH + H+

[Compounds]
- NAD+ (C00003, C21H28N7O14P2)
- NADH (C00004, C21H29N7O14P2)
- H+ (C00080, H)
- 2-Hydroxycyclohexan-1-one (C01147, C6H10O2)
- Cyclohexane-1,2-dione (C06105, C6H8O2)

[Substrate-product pairs]
- NAD+ / NADH (RC00001)
- 2-Hydroxycyclohexan-1-one / Cyclohexane-1,2-dione (RC00897)

[Pathways]
- Caprolactam degradation (map00930)
- Microbial metabolism in diverse environments (map01120)

[Enzymes]
- cyclohexane-1,2-diol dehydrogenase (EC 1.1.1.174)

[Comment]
- trans-cyclohexane-1,2-diol:NAD+ 1-oxidoreductase
